ZC3HC1 (zinc finger, C3HC-type containing 1)
Signalling relations curated in SPIKE. Organism: Homo sapiens.

Interacts with: YWHAG (Y2H) [PMID 17145710]